MNXR179827: R_R05961_c

Reaction: alpha-D-galactose + LacCer = Globotriaosylceramide + H2O
Not balanced or not checked.
Compounds:
- alpha-D-galactose (MNXM1364486; chebi:28061), C6H12O6, charge 0, SMILES OC[C@H]1O[C@H](O)[C@H](O)[C@@H](O)[C@H]1O
- LacCer (MNXM732114; seedM:cpd00947), C31H56NO13*, charge 0, SMILES [*]C(=O)N[C@@H](CO[C@@H]1O[C@H](CO)[C@@H](O[C@@H]2O[C@H](CO)[C@H](O)[C@H](O)[C@H]2O)[C@H](O)[C@H]1O)[C@H](O)/C=C/CCCCCCCCCCCCC
- Globotriaosylceramide (MNXM162259; seedM:cpd21577)
- H2O (WATER; mnx:WATER), H2O, charge 0, SMILES [H]O[H]

The same reaction in each source database:
- ModelSEED rxn31483 (R_R05961_c): H2O + Globotriaosylceramide = alpha-D-Galactose + LacCer
